Organism: Homo sapiens
Source: HGNC, mainclass

Members (49):
FOXA1, FOXA2, FOXA3, FOXB1, FOXB2, FOXC1, FOXC2, FOXD1, FOXD2, FOXD3, FOXD4, FOXD4L1, FOXD4L3, FOXD4L4, FOXD4L5, FOXD4L6, FOXE1, FOXE3, FOXF1, FOXF2, FOXG1, FOXH1, FOXI1, FOXI2, FOXI3, FOXJ1, FOXJ2, FOXJ3, FOXK1, FOXK2, FOXL1, FOXL2, FOXM1, FOXN1, FOXN2, FOXN3, FOXN4, FOXO1, FOXO3, FOXO4, FOXO6, FOXP1, FOXP2, FOXP3, FOXP4, FOXQ1, FOXR1, FOXR2, FOXS1

Category: Forkhead boxes